STARD3NL: pathway-derived functional interactions
Reactome functional interaction network. Organism: Homo sapiens.

STARD3NL is functionally linked, without direction, to [same complex] STARD3.
STARD3NL is functionally linked, without direction, to [shared input] STAR.